phosphatidylcholine biosynthesis I (MetaCyc pathway)

4 reactions in ModelSEED biochemistry, ordered through shared intermediates.

1. ADP + H+ => ATP + Choline
  unnamed reaction, rxn48239; EC 2.7.1.32
2. ATP + Choline <=> ADP + H+ + Phosphocholine
  ATP:choline phosphotransferase, rxn00751; EC 2.7.1.32; dG'0 -4.2 +/- 0.1 kcal/mol (eQuilibrator)
3. CTP + H+ + Phosphocholine <=> PPi + CDPcholine
  CTP:choline-phosphate cytidylyltransferase, rxn01380; EC 2.7.7.15; dG'0 1.0 +/- 0.0 kcal/mol (openTECR)
4. CDPcholine + 1,2-dipalmitoylglycerol <=> CMP + H+ + 1,2-dihexadecanoyl-sn-glycero-3-phosphocholine
  phosphocholine diacylglyceroltransferase, rxn37255; EC 2.7.8.2

Classes: Phosphatidylcholine Biosynthesis; Phospholipid Biosynthesis; Fatty Acid and Lipid Biosynthesis

Contained in: superpathway of phosphatidylcholine biosynthesis; superpathway of phospholipid biosynthesis II (plants)

Contains: diacylglycerol biosynthesis (PUFA enrichment in oilseed)